Caption: (A) Lipid microdomains enriched in LacCer are binding sites for fungal β-glucan and a signaling platform for CR3 recruitment, allowing this receptor to respond to non-opsonized pathogenic fungi. LacCer domains trigger a signaling pathway through Lyn, PI3K, p38, and PKC, leading to actin polymerization, required for migration, phagocytosis, and ROS production. (B) Caveolae is involved in the invasion of C. neoformans yeast in HBMEC. CD44 is located in caveolin-1-enriched membranes (Cav-1), where it recognizes the fungal hyaluronic acid. The intimate contact between Cav-1 and actin promotes the fungal internalization by HBMEC. The activation of Rho GTPase is correlated with actin remodeling and increased fungal internalization, which could be mediated by Cav-1. In addition, yeast extracellular vesicles and the HIV gp41 stimulate the clustering of CD44 on Cav-1 domain, increasing binding and invasion of C. neoformans yeast. (C) Flotillin domains on phagolysosomal membrane of macrophages are affected by melanin from A. fumigatus conidia. In comparison to non-melanized conidia (pksP), WT conidia block the release of calcium ions from the phagolysosome lumen to the cytoplasm, avoiding the activation of calmodulin (CaM). Conidia melanin impairs the formation of flotillin domains on phagolysosomal membranes and reduces the recruitment and assembly of V-ATPase and NADPH. (D) Recruitment of CR3, the main macrophage receptor for H. capsulatum, to lipid microdomains requires GM1. When β-(1,3)-glucans are exposed on the H. capsulatum cell wall the lipid microdomains allow the cooperation between CR3 and dectin-1, enhancing the inflammatory signaling through Syk, JNK, AP-1 (c-Jun/c-Fos).
Paper: Host cell membrane microdomains and fungal infection. Taiane N. Souza, et al. Cell Microbiol. :e13385-e13385. PMC8664998, F1
Pathway figure: Figure 1-. Interplay of fungal pathogens and host cell lipid microdomains
